hsa-miR-6869-5p
Homo sapiens, miRTarBase

Content: experimentally tested microRNA to target interactions; genes are those of the organism named

Repressed targets with strong evidence (2):
- PGK1 (phosphoglycerate kinase 1): Luciferase reporter assay, qRT-PCR, Western blotting (site ACCCAUAUUCUUCUACUCAU); PMID 32565733
- PTPRO (protein tyrosine phosphatase receptor type O): Luciferase reporter assay, qRT-PCR, Flow cytometry, ELISA (site GUCAGUUCCUACUCAC); PMID 34007244

Weak evidence from HITS-CLIP, PMID 19536157 (3):
AKR7A2, PDE4C, PRKX

Weak evidence from HITS-CLIP, PMID 23313552 (2):
- FZD6 (frizzled class receptor 6)
- AQP3 (aquaporin 3 (Gill blood group))

Weak evidence from HITS-CLIP, PMID 23824327 (38):
ALDOA, AP1S3, APOB, CD86, COMMD2, DDX51, FAM241A, GALNT6, GTF2H5, KCNMB1, KDSR, LRRC58, MACC1, METTL21A, MRE11, MRPL17, NME6, NT5C2, PCCB, PEX26, PIGO, POC1A, RDH13, RILPL1, RNF14,
RPL7L1, SENP8, SLC31A1, SP110, SRARP, SSR1, STAG2, TLCD2, TNFSF4, TOP3A, TTR, ZDHHC15, ZNF677

Weak evidence from HITS-CLIP, PMID 24906430 (6):
- DARS2 (aspartyl-tRNA synthetase 2, mitochondrial)
- RNF149 (ring finger protein 149)
- RRP36 (ribosomal RNA processing 36)
- STPG1 (sperm tail PG-rich repeat containing 1)
- TMOD3 (tropomodulin 3)
- ZKSCAN1 (zinc finger with KRAB and SCAN domains 1)

Weak evidence from PAR-CLIP, PMID 20371350 (9):
- COX5B (cytochrome c oxidase subunit 5B)
- HMGB2 (high mobility group box 2)
- PAWR (pro-apoptotic WT1 regulator)
- SESN3 (sestrin 3)
- SETD6 (SET domain containing 6, protein lysine methyltransferase)
- SIX4 (SIX homeobox 4)
- UBE2V2 (ubiquitin conjugating enzyme E2 V2)
- ZNF644 (zinc finger protein 644)
- ZNF708 (zinc finger protein 708)

Weak evidence from PAR-CLIP, PMID 21572407 (13):
- CCDC127 (coiled-coil domain containing 127)
- CLTA (clathrin light chain A)
- DCTPP1 (dCTP pyrophosphatase 1)
- GDE1 (glycerophosphodiester phosphodiesterase 1)
- HMGA2 (high mobility group AT-hook 2)
- IGF2BP3 (insulin like growth factor 2 mRNA binding protein 3)
- PPP2CA (protein phosphatase 2 catalytic subunit alpha)
- RAB5B (RAB5B, member RAS oncogene family)
- RBM12B (RNA binding motif protein 12B)
- SLC35E2B (solute carrier family 35 member E2B)
- TMCC1 (transmembrane and coiled-coil domain family 1)
- UBXN2A (UBX domain protein 2A)
- ZFP37 (ZFP37 zinc finger protein)

Weak evidence from PAR-CLIP, PMID 22012620 (2):
DYRK2, PALLD

Weak evidence from PAR-CLIP, PMID 22100165 (15):
- APOA1 (apolipoprotein A1)
- ASB4 (ankyrin repeat and SOCS box containing 4)
- CNKSR3 (CNKSR family member 3)
- CPOX (coproporphyrinogen oxidase)
- ITM2A (integral membrane protein 2A)
- MAN1A2 (mannosidase alpha class 1A member 2)
- NHSL3 (NHS like 3)
- OCA2 (OCA2 melanosomal transmembrane protein)
- PACS1 (phosphofurin acidic cluster sorting protein 1)
- SGIP1 (SH3GL interacting endocytic adaptor 1)
- SH3TC2 (SH3 domain and tetratricopeptide repeats 2)
- TENT5A (terminal nucleotidyltransferase 5A)
- TLL1 (tolloid like 1)
- TMEM167A (transmembrane protein 167A)
- TRAF6 (TNF receptor associated factor 6)

Weak evidence from PAR-CLIP, PMID 22291592 (2):
IKZF2, DENND1B

Weak evidence from PAR-CLIP, PMID 23446348 (5):
C11orf58 KIF18B MRPL51 TRIM72 WEE1

Weak evidence from PAR-CLIP, PMID 23592263 (11):
- CES2 (carboxylesterase 2)
- CHTF8 (chromosome transmission fidelity factor 8)
- FLVCR1 (FLVCR choline and heme transporter 1)
- MAPK1 (mitogen-activated protein kinase 1)
- MRPS23 (mitochondrial ribosomal protein S23)
- RAB2A (RAB2A, member RAS oncogene family)
- SLC26A2 (solute carrier family 26 member 2)
- STX6 (syntaxin 6)
- THRA (thyroid hormone receptor alpha)
- TMPPE (transmembrane protein with metallophosphoesterase domain)
- TUBB2A (tubulin beta 2A class IIa)

Weak evidence from PAR-CLIP, PMID 24398324 (1):
NRBF2

Weak evidence from PAR-CLIP, PMID 26701625 (4):
CEP170B, KIAA0513, MMACHC, TUBB

Weak evidence from PAR-CLIP, PMID 27292025 (12):
IKZF3, KLF13, CCDC141, RFC2, LGALS3BP, RAP2C, LMAN2L, METTL2B, PCNX2, RPRD1A, TMEM154, GTF3C6
